Reaction: 1-octadecanoyl-2-hexadecanoyl-sn-glycerol-3-phosphate + ethanolamine = Phosphatidylethanolamine(18:0/16:0) + H2O
Not balanced or not checked.

The same reaction in each source database:
- BiGG: Ethanolamine + H+ + 1-octadecanoyl-2-hexadecanoyl-sn-glycerol-3-phosphate = H2O H2O + Phosphatidylethanolamine(18:0/16:0)

Names: Phospholipase D (18:0/16:0) (phosphatidylethanolamine)

Source identifiers: BiGG PLDPE_STC_PALM_c
MetaNetX MNXR162265
